Glycolysis in Methylobacillus flagellatus (strain ATCC 51484 / DSM 6875 / VKM B-1610 / KT)

Class: Carbohydrate degradation

Sub-pathway: D-glyceraldehyde 3-phosphate and glycerone phosphate from D-glucose
Step 2 of 4: Glucose-6-phosphate isomerase, gene pgi (Mfla_1325), UniProt Q1H1P4, EC 5.3.1.9
  alpha-D-glucose 6-phosphate = beta-D-fructose 6-phosphate [RHEA:11816]
  Location: Cytoplasm
  Evidence for the pathway: by sequence model

Sub-pathway: D-glyceraldehyde 3-phosphate from glycerone phosphate
Step 1 of 1: Triosephosphate isomerase, gene tpiA (Mfla_2064), UniProt Q1GZK6, EC 5.3.1.1
  D-glyceraldehyde 3-phosphate = dihydroxyacetone phosphate [RHEA:18585]
  Location: Cytoplasm
  Evidence for the pathway: by sequence model

Sub-pathway: pyruvate from D-glyceraldehyde 3-phosphate
Step 2 of 5: Phosphoglycerate kinase, gene pgk (Mfla_2247), UniProt Q1GZ23, EC 2.7.2.3
  (2R)-3-phosphoglycerate + ATP = (2R)-3-phospho-glyceroyl phosphate + ADP [RHEA:14801]
  Location: Cytoplasm
  Evidence for the pathway: by sequence model
Step 3 of 5: 2,3-bisphosphoglycerate-independent phosphoglycerate mutase, gene gpmI (Mfla_2188), UniProt Q1GZ82, EC 5.4.2.12
  (2R)-2-phosphoglycerate = (2R)-3-phosphoglycerate [RHEA:15901]
  Cofactors: Mn(2+)
  Function: Catalyzes the interconversion of 2-phosphoglycerate and 3-phosphoglycerate.
  Evidence for the pathway: by sequence model
Step 4 of 5: Enolase, gene eno (Mfla_1909), UniProt Q1H011, EC 4.2.1.11
  (2R)-2-phosphoglycerate = phosphoenolpyruvate + H2O [RHEA:10164]
  Cofactors: Mg(2+)
  Location: Cytoplasm. Secreted. Cell surface
  Evidence for the pathway: by sequence model
